Lamivudine
Rattus norvegicus, Comparative Toxicogenomics Database, MeSH D019259

Interactions in context:
- [efavirenz co-treated with Lamivudine co-treated with Tenofovir] results in increased activity of CASP3 protein (PMID 36309141)
- Zinc inhibits the reaction [[efavirenz co-treated with Lamivudine co-treated with Tenofovir] results in increased activity of CASP3 protein] (PMID 36309141)
- [efavirenz co-treated with Lamivudine co-treated with Tenofovir] results in decreased activity of CAT protein (PMID 34118364)
- [efavirenz co-treated with Lamivudine co-treated with Tenofovir] results in increased expression of IL1B protein (PMID 36309141)
- Zinc inhibits the reaction [[efavirenz co-treated with Lamivudine co-treated with Tenofovir] results in increased expression of IL1B protein] (PMID 36309141)
- [efavirenz co-treated with Lamivudine co-treated with Tenofovir] promotes the reaction [[isoniazid, pyrazinamide, rifampin drug combination co-treated with Ethambutol] results in increased activity of MPO protein] (PMID 34118364)
- [efavirenz co-treated with Lamivudine co-treated with Tenofovir] results in increased activity of MPO protein (PMID 34118364)
- [efavirenz co-treated with Lamivudine co-treated with Tenofovir] results in increased expression of TNF protein (PMID 36309141)
- Zinc inhibits the reaction [[efavirenz co-treated with Lamivudine co-treated with Tenofovir] results in increased expression of TNF protein] (PMID 36309141)

Effects on cell and tissue processes:
- [efavirenz co-treated with Lamivudine co-treated with Tenofovir] results in increased adenosine deaminase activity, in Plasma (PMID 36309141)
- [efavirenz co-treated with Lamivudine co-treated with Tenofovir] results in increased adenosine deaminase activity, in Liver (PMID 36309141)
- Zinc inhibits the reaction [[efavirenz co-treated with Lamivudine co-treated with Tenofovir] results in increased adenosine deaminase activity], in Plasma (PMID 36309141)
- Zinc inhibits the reaction [[efavirenz co-treated with Lamivudine co-treated with Tenofovir] results in increased adenosine deaminase activity], in Liver (PMID 36309141)
- [[efavirenz co-treated with Lamivudine co-treated with Tenofovir] affects cholesterol homeostasis] which results in increased abundance of Cholesterol, in Plasma (PMID 36309141)
- [[efavirenz co-treated with Lamivudine co-treated with Tenofovir] affects cholesterol homeostasis] which results in increased abundance of Cholesterol, in Liver (PMID 36309141)
- Zinc inhibits the reaction [[[efavirenz co-treated with Lamivudine co-treated with Tenofovir] affects cholesterol homeostasis] which results in increased abundance of Cholesterol], in Plasma (PMID 36309141)
- Zinc inhibits the reaction [[[efavirenz co-treated with Lamivudine co-treated with Tenofovir] affects cholesterol homeostasis] which results in increased abundance of Cholesterol], in Liver (PMID 36309141)
- Lamivudine results in increased DNA catabolic process, in Blood Cells (PMID 35843342)
- Lamivudine results in increased DNA catabolic process, in Fetus, Liver (PMID 35843342)
- [[efavirenz co-treated with Lamivudine co-treated with Tenofovir] affects glucose homeostasis] which results in increased abundance of Glucose, in Blood (PMID 36309141)
- Zinc inhibits the reaction [[[efavirenz co-treated with Lamivudine co-treated with Tenofovir] affects glucose homeostasis] which results in increased abundance of Glucose], in Blood (PMID 36309141)
- [efavirenz co-treated with Lamivudine co-treated with Tenofovir] results in increased glutathione metabolic process, in Testis (PMID 34118364)
- [[efavirenz co-treated with Lamivudine co-treated with Tenofovir] results in increased glutathione metabolic process] which results in decreased abundance of Glutathione, in Testis (PMID 34118364)
- [efavirenz co-treated with Lamivudine co-treated with Tenofovir] promotes the reaction [[[isoniazid, pyrazinamide, rifampin drug combination co-treated with Ethambutol] results in increased negative regulation of transferase activity] which results in decreased glutathione transferase activity], in Testis (PMID 34118364)
- [[efavirenz co-treated with Lamivudine co-treated with Tenofovir] results in increased negative regulation of transferase activity] which results in decreased glutathione transferase activity, in Testis (PMID 34118364)
- [efavirenz co-treated with Lamivudine co-treated with Tenofovir] promotes the reaction [[[isoniazid, pyrazinamide, rifampin drug combination co-treated with Ethambutol] results in increased positive regulation of oxidoreductase activity] which results in increased lactate dehydrogenase activity], in Testis (PMID 34118364)
- [[efavirenz co-treated with Lamivudine co-treated with Tenofovir] results in increased positive regulation of oxidoreductase activity] which results in increased lactate dehydrogenase activity, in Testis (PMID 34118364)
- [efavirenz co-treated with Lamivudine co-treated with Tenofovir] promotes the reaction [[isoniazid, pyrazinamide, rifampin drug combination co-treated with Ethambutol] results in increased lactate metabolic process], in Testis (PMID 34118364)
- [efavirenz co-treated with Lamivudine co-treated with Tenofovir] promotes the reaction [[[isoniazid, pyrazinamide, rifampin drug combination co-treated with Ethambutol] results in increased lactate metabolic process] which results in increased abundance of Lactic Acid], in Testis (PMID 34118364)
- [efavirenz co-treated with Lamivudine co-treated with Tenofovir] results in increased lactate metabolic process, in Testis (PMID 34118364)
- [[efavirenz co-treated with Lamivudine co-treated with Tenofovir] results in increased lactate metabolic process] which results in increased abundance of Lactic Acid, in Testis (PMID 34118364)
- [[efavirenz co-treated with Lamivudine co-treated with Tenofovir] results in increased negative regulation of oxidoreductase activity] which results in decreased L-iditol 2-dehydrogenase activity, in Testis (PMID 34118364)
- [efavirenz co-treated with Lamivudine co-treated with Tenofovir] promotes the reaction [[isoniazid, pyrazinamide, rifampin drug combination co-treated with Ethambutol] results in increased lipid oxidation], in Testis (PMID 34118364)
- [efavirenz co-treated with Lamivudine co-treated with Tenofovir] promotes the reaction [[[isoniazid, pyrazinamide, rifampin drug combination co-treated with Ethambutol] results in increased lipid oxidation] which results in increased abundance of Malondialdehyde], in Testis (PMID 34118364)
- [efavirenz co-treated with Lamivudine co-treated with Tenofovir] results in increased lipid oxidation, in Testis (PMID 34118364)
- [[efavirenz co-treated with Lamivudine co-treated with Tenofovir] results in increased lipid oxidation] which results in increased abundance of Malondialdehyde, in Testis (PMID 34118364)
- [efavirenz co-treated with Lamivudine co-treated with Tenofovir] results in decreased maintenance of cell number, in Leydig Cells (PMID 34118364)
- [efavirenz co-treated with Lamivudine co-treated with Tenofovir] promotes the reaction [[isoniazid, pyrazinamide, rifampin drug combination co-treated with Ethambutol] results in increased negative regulation of alkaline phosphatase activity], in Testis (PMID 34118364)
- [efavirenz co-treated with Lamivudine co-treated with Tenofovir] results in increased negative regulation of alkaline phosphatase activity, in Testis (PMID 34118364)
- [efavirenz co-treated with Lamivudine co-treated with Tenofovir] promotes the reaction [[isoniazid, pyrazinamide, rifampin drug combination co-treated with Ethambutol] results in increased negative regulation of animal organ morphogenesis], in Seminiferous Tubules (PMID 34118364)
- [efavirenz co-treated with Lamivudine co-treated with Tenofovir] results in increased negative regulation of animal organ morphogenesis, in Seminiferous Tubules (PMID 34118364)
- [efavirenz co-treated with Lamivudine co-treated with Tenofovir] promotes the reaction [[isoniazid, pyrazinamide, rifampin drug combination co-treated with Ethambutol] results in increased negative regulation of flagellated sperm motility], in Spermatozoa (PMID 34118364)
- [efavirenz co-treated with Lamivudine co-treated with Tenofovir] results in increased negative regulation of flagellated sperm motility, in Spermatozoa (PMID 34118364)
- [efavirenz co-treated with Lamivudine co-treated with Tenofovir] results in increased negative regulation of glutathione peroxidase activity, in Testis (PMID 34118364)
- [efavirenz co-treated with Lamivudine co-treated with Tenofovir] results in increased negative regulation of glycogen (starch) synthase activity, in Liver (PMID 36309141)
- Zinc inhibits the reaction [[efavirenz co-treated with Lamivudine co-treated with Tenofovir] results in increased negative regulation of glycogen (starch) synthase activity], in Liver (PMID 36309141)
- [[efavirenz co-treated with Lamivudine co-treated with Tenofovir] co-treated with [isoniazid, pyrazinamide, rifampin drug combination co-treated with Ethambutol]] results in increased negative regulation of organ growth, in Epididymis (PMID 34118364)
- [[isoniazid, pyrazinamide, rifampin drug combination co-treated with Ethambutol] results in increased susceptibility to [efavirenz co-treated with Lamivudine co-treated with Tenofovir]] which results in increased negative regulation of organ growth, in Testis (PMID 34118364)
- [efavirenz co-treated with Lamivudine co-treated with Tenofovir] results in increased negative regulation of oxidoreductase activity, in Testis (PMID 34118364)
- [efavirenz co-treated with Lamivudine co-treated with Tenofovir] results in increased negative regulation of superoxide dismutase activity, in Testis (PMID 34118364)
- [efavirenz co-treated with Lamivudine co-treated with Tenofovir] promotes the reaction [[isoniazid, pyrazinamide, rifampin drug combination co-treated with Ethambutol] results in increased negative regulation of transferase activity], in Testis (PMID 34118364)
- [efavirenz co-treated with Lamivudine co-treated with Tenofovir] results in increased negative regulation of transferase activity, in Testis (PMID 34118364)
- [efavirenz co-treated with Lamivudine co-treated with Tenofovir] promotes the reaction [[isoniazid, pyrazinamide, rifampin drug combination co-treated with Ethambutol] results in increased positive regulation of cell death], in Spermatozoa (PMID 34118364)
- [efavirenz co-treated with Lamivudine co-treated with Tenofovir] promotes the reaction [[isoniazid, pyrazinamide, rifampin drug combination co-treated with Ethambutol] results in increased positive regulation of nitric oxide biosynthetic process], in Testis (PMID 34118364)
- [efavirenz co-treated with Lamivudine co-treated with Tenofovir] results in increased positive regulation of nitric oxide biosynthetic process, in Testis (PMID 34118364)
- [efavirenz co-treated with Lamivudine co-treated with Tenofovir] promotes the reaction [[isoniazid, pyrazinamide, rifampin drug combination co-treated with Ethambutol] results in increased positive regulation of oxidoreductase activity], in Testis (PMID 34118364)
- [efavirenz co-treated with Lamivudine co-treated with Tenofovir] results in increased positive regulation of oxidoreductase activity, in Testis (PMID 34118364)
- [efavirenz co-treated with Lamivudine co-treated with Tenofovir] results in increased positive regulation of response to drug, in Testis (PMID 34118364)
- [[efavirenz co-treated with Lamivudine co-treated with Tenofovir] results in increased positive regulation of response to drug] results in increased susceptibility to [isoniazid, pyrazinamide, rifampin drug combination co-treated with Ethambutol], in Testis (PMID 34118364)
- [[isoniazid, pyrazinamide, rifampin drug combination co-treated with Ethambutol] results in increased positive regulation of response to drug] results in increased susceptibility to [efavirenz co-treated with Lamivudine co-treated with Tenofovir], in Testis (PMID 34118364)
- [efavirenz co-treated with Lamivudine co-treated with Tenofovir] promotes the reaction [[isoniazid, pyrazinamide, rifampin drug combination co-treated with Ethambutol] results in increased positive regulation of transferase activity], in Testis (PMID 34118364)
- [efavirenz co-treated with Lamivudine co-treated with Tenofovir] promotes the reaction [[[isoniazid, pyrazinamide, rifampin drug combination co-treated with Ethambutol] results in increased positive regulation of transferase activity] which results in increased hydrolysis of gamma-glutamyl-3-carboxy-4-nitroanilide], in Testis (PMID 34118364)
- [efavirenz co-treated with Lamivudine co-treated with Tenofovir] results in increased positive regulation of transferase activity, in Testis (PMID 34118364)
- [[efavirenz co-treated with Lamivudine co-treated with Tenofovir] results in increased positive regulation of transferase activity] which results in increased hydrolysis of gamma-glutamyl-3-carboxy-4-nitroanilide, in Testis (PMID 34118364)
- [efavirenz co-treated with Lamivudine co-treated with Tenofovir] promotes the reaction [[isoniazid, pyrazinamide, rifampin drug combination co-treated with Ethambutol] results in decreased regulation of body fluid levels], in Semen (PMID 34118364)
- [efavirenz co-treated with Lamivudine co-treated with Tenofovir] results in decreased regulation of body fluid levels, in Semen (PMID 34118364)
- [efavirenz co-treated with Lamivudine co-treated with Tenofovir] affects response to oxidative stress, in Plasma (PMID 36309141)
- [efavirenz co-treated with Lamivudine co-treated with Tenofovir] affects response to oxidative stress, in Liver (PMID 36309141)
- Zinc inhibits the reaction [[efavirenz co-treated with Lamivudine co-treated with Tenofovir] affects response to oxidative stress], in Plasma (PMID 36309141)
- Zinc inhibits the reaction [[efavirenz co-treated with Lamivudine co-treated with Tenofovir] affects response to oxidative stress], in Liver (PMID 36309141)
- [efavirenz co-treated with Lamivudine co-treated with Tenofovir] results in decreased spermatogenesis, in Epididymis (PMID 34118364)
- [[efavirenz co-treated with Lamivudine co-treated with Tenofovir] affects triglyceride homeostasis] which results in increased abundance of Triglycerides, in Plasma (PMID 36309141)
- [[efavirenz co-treated with Lamivudine co-treated with Tenofovir] affects triglyceride homeostasis] which results in increased abundance of Triglycerides, in Liver (PMID 36309141)
- Zinc inhibits the reaction [[[efavirenz co-treated with Lamivudine co-treated with Tenofovir] affects triglyceride homeostasis] which results in increased abundance of Triglycerides], in Plasma (PMID 36309141)
- Zinc inhibits the reaction [[[efavirenz co-treated with Lamivudine co-treated with Tenofovir] affects triglyceride homeostasis] which results in increased abundance of Triglycerides], in Liver (PMID 36309141)
- [efavirenz co-treated with Lamivudine co-treated with Tenofovir] promotes the reaction [[isoniazid, pyrazinamide, rifampin drug combination co-treated with Ethambutol] results in increased urate biosynthetic process], in Testis (PMID 34118364)
- [efavirenz co-treated with Lamivudine co-treated with Tenofovir] results in increased urate biosynthetic process, in Testis (PMID 34118364)
- [efavirenz co-treated with Lamivudine co-treated with Tenofovir] results in increased urate biosynthetic process, in Plasma (PMID 36309141)
- [efavirenz co-treated with Lamivudine co-treated with Tenofovir] results in increased urate biosynthetic process, in Liver (PMID 36309141)
- [efavirenz co-treated with Lamivudine co-treated with Tenofovir] results in increased xanthine oxidase activity, in Plasma (PMID 36309141)
- [efavirenz co-treated with Lamivudine co-treated with Tenofovir] results in increased xanthine oxidase activity, in Liver (PMID 36309141)
- Zinc inhibits the reaction [[efavirenz co-treated with Lamivudine co-treated with Tenofovir] results in increased xanthine oxidase activity], in Plasma (PMID 36309141)
- Zinc inhibits the reaction [[efavirenz co-treated with Lamivudine co-treated with Tenofovir] results in increased xanthine oxidase activity], in Liver (PMID 36309141)
